Peptidoglycan recycling: steps and enzymes across species

Class: Cell wall biogenesis. Curated in 313 organisms.

Members:
- Anhydro-N-acetylmuramic acid kinase (EC 2.7.1.170), 259 proteins: 1,6-anhydro-N-acetyl-beta-muramate + ATP + H2O = N-acetyl-D-muramate 6-phosphate + ADP + H(+)
- Beta-hexosaminidase (EC 3.2.1.52), 117 proteins: Hydrolysis of terminal non-reducing N-acetyl-D-hexosamine residues in N-acetyl-beta-D-hexosaminides.
- N-acetylmuramic acid 6-phosphate etherase (EC 4.2.1.126), 89 proteins: N-acetyl-D-muramate 6-phosphate + H2O = N-acetyl-D-glucosamine 6-phosphate + (R)-lactate
- N-acetyl-D-glucosamine kinase (EC 2.7.1.59), 68 proteins: N-acetyl-D-glucosamine + ATP = N-acetyl-D-glucosamine 6-phosphate + ADP + H(+)
- PTS system MurNAc-GlcNAc-specific EIIBC component (EC 2.7.1.-), 13 proteins: N-acetyl-beta-D-muramate-(1->4)-N-acetyl-D-glucosamine(out) + N(pros)-phospho-L-histidyl-[protein] = 6-phospho-N-acetyl-beta-D-muramate-(1->4)-N-acetyl-D-glucosamine(in) + L-histidyl-[protein]
- Murein tetrapeptide carboxypeptidase (EC 3.4.17.13), 4 proteins: N-acetyl-D-glucosaminyl-N-acetylmuramoyl-L-alanyl-meso-2,6-diaminoheptanedioyl-D-alanine + H2O = N-acetyl-D-glucosaminyl-N-acetylmuramoyl-L-alanyl-meso-2,6-diaminoheptanedioate + D-alanine
- N-acetylmuramate/N-acetylglucosamine kinase (EC 2.7.1.221), 4 proteins: N-acetyl-D-muramate + ATP = N-acetyl-alpha-D-muramate 1-phosphate + ADP + H(+); N-acetyl-D-glucosamine + ATP = N-acetyl-alpha-D-glucosamine 1-phosphate + ADP + H(+)
- N-acetylmuramate alpha-1-phosphate uridylyltransferase (EC 2.7.7.99), 4 proteins: N-acetyl-alpha-D-muramate 1-phosphate + UDP + H(+) = UDP-N-acetyl-alpha-D-muramate + phosphate
- UDP-N-acetylmuramate--L-alanyl-gamma-D-glutamyl-meso-2,6-diaminoheptandioate ligase (EC 6.3.2.45), 2 proteins: UDP-N-acetyl-alpha-D-muramate + L-alanyl-gamma-D-glutamyl-meso-2,6-diaminopimelate + ATP = UDP-N-acetyl-alpha-D-muramoyl-L-alanyl-gamma-D-glutamyl-meso-2,6-diaminopimelate + ADP + phosphate + H(+)
- N-acetylmuramic acid 6-phosphate phosphatase (EC 3.1.3.105), 2 proteins: N-acetyl-D-muramate 6-phosphate + H2O = N-acetyl-D-muramate + phosphate
- N-acetylmuramic acid 6-phosphate etherase 1 (EC 4.2.1.126), 2 proteins: N-acetyl-D-muramate 6-phosphate + H2O = N-acetyl-D-glucosamine 6-phosphate + (R)-lactate
- N-acetylmuramic acid 6-phosphate etherase 2 (EC 4.2.1.126), 2 proteins: N-acetyl-D-muramate 6-phosphate + H2O = N-acetyl-D-glucosamine 6-phosphate + (R)-lactate
- Beta-hexosaminidase LpqI (EC 3.2.1.52), 2 proteins: Hydrolysis of terminal non-reducing N-acetyl-D-hexosamine residues in N-acetyl-beta-D-hexosaminides.
- L-Ala-D/L-Glu epimerase (EC 5.1.1.20), 1 protein: L-alanyl-L-glutamate = L-alanyl-D-glutamate
- N-acetylmuramyl-L-alanine amidase (EC 3.5.1.28), 1 protein: Hydrolyzes the link between N-acetylmuramoyl residues and L-amino acid residues in certain cell-wall glycopeptides.
- Anhydro-N-acetylmuramic acid kinase 1 (EC 2.7.1.170), 1 protein: 1,6-anhydro-N-acetyl-beta-muramate + ATP + H2O = N-acetyl-D-muramate 6-phosphate + ADP + H(+)
- Anhydro-N-acetylmuramic acid kinase 2 (EC 2.7.1.170), 1 protein: 1,6-anhydro-N-acetyl-beta-muramate + ATP + H2O = N-acetyl-D-muramate 6-phosphate + ADP + H(+)
- 6-phospho-N-acetylmuramidase (EC 3.2.1.-), 1 protein: 6-phospho-N-acetyl-beta-D-muramate-(1->4)-N-acetyl-D-glucosamine + H2O = N-acetyl-D-muramate 6-phosphate + N-acetyl-D-glucosamine
- N-acetylmuramic acid/N-acetylglucosamine kinase (EC 2.7.1.-, 2.7.1.59), 1 protein: N-acetyl-D-glucosamine + ATP = N-acetyl-D-glucosamine 6-phosphate + ADP + H(+); N-acetyl-D-muramate + ATP = N-acetyl-D-muramate 6-phosphate + ADP + H(+)
